EC 2.1.1.63: methylated-DNA-[protein]-cysteine S-methyltransferase (BRENDA) (part 6 of 6)
Reaction: DNA (containing 4-O-methylthymine) + protein L-cysteine = DNA (without 4-O-methylthymine) + protein S-methyl-L-cysteine

Protein in Xiphophorus couchianus / Xiphophorus hellerii: studied in [Walter 2001]
Substrates and products in Xiphophorus couchianus / Xiphophorus hellerii: DNA containing 6-O-methylguanine + [protein]-L-cysteine -> DNA lacking 6-O-methylguanine + [protein]-S-methyl-L-cysteine (6-O-methylguanine oligonucleotide) [Walter 2001]
Inhibitors (-) in Xiphophorus couchianus / Xiphophorus hellerii: 6-O-benzylguanine (competitive) [Walter 2001]
Source tissue in Xiphophorus couchianus / Xiphophorus hellerii: brain [Walter 2001]; gill [Walter 2001]; liver [Walter 2001]; testis [Walter 2001]

Protein in Pyrococcus sp.: KOD1 [Leclere 1998]
Substrates and products in Pyrococcus sp.: DNA containing 6-O-methylguanine + [protein]-L-cysteine -> DNA lacking 6-O-methylguanine + [protein]-S-methyl-L-cysteine [Leclere 1998]
Thermal stability in Pyrococcus sp.: 75 °C (60 min, 25% loss of activity) [Leclere 1998]; 90 °C (stable for at least 30 min. 66% loss of activity after 60 min) [Leclere 1998]
Cloning in Pyrococcus sp.: the gene is placed under the control of the lac promoter and overexpressed in the methyltransferase-deficient Escherichia coli strain KT233 [Leclere 1998]
Purification in Pyrococcus sp.: recombinant enzyme [Leclere 1998]

Protein in Saccharolobus solfataricus P2: ogt (Q97VW7) [Perugino 2012, Perugino 2015]
Natural substrates and products in Saccharolobus solfataricus P2: DNA (containing 6-O-methylguanine) + [protein]-L-cysteine -> DNA (without 6-O-methylguanine) + [protein]-S-methyl-L-cysteine [Perugino 2012]; DNA (containing 6-O-methylguanine) + [protein] L-cysteine -> DNA (lacking 6-O-methylguanine) + protein S-methyl-L-cysteine [Perugino 2015]
Substrates and products in Saccharolobus solfataricus P2: SNAP-Vista Green + [protein]-L-cysteine -> guanine + [protein]-S-Vista Green-L-cysteine (fluorescent 6-O-benzylguanine derivative) [Perugino 2012]

Protein in Thermus thermophilus HB8 / ATCC 27634 / DSM 579: studied in [Morita 2008]
Substrates and products in Thermus thermophilus HB8 / ATCC 27634 / DSM 579: TTHA1564 can bind to DNA containing 6-O-methylguanine with higher affinity (9fold) than normal (unmethylated) DNA, but TTHA1564 alone does not possess methyltransferase activity [Morita 2008]; TTHA1564 can interact with nucleotide excision repair proteins and RNA polymerase [Morita 2008]

Protein in Escherichia coli BS21: studied in [Skorvaga 1998]
Natural substrates and products in Escherichia coli BS21: DNA (containing 6-O-methylguanine) + [protein] L-cysteine => DNA (without 6-O-methylguanine) + [protein] S-methyl-L-cysteine (the DNA repair protein O6-alkylguanine-DNA alkyltransferase is a principal mechanism of cellular resistance to the toxic and mutagenic effects of DNA damage produced by certain monofunctional alkylating agents. ATase operates by the transfer of the offending alkyl groups from the O6 position of guanine and the O4 position of thymine in damaged DNA to a cysteine residue at the active site of the protein. This is an irreversible process that results in the stoichiometric inactivation of the protein) [Skorvaga 1998]
Substrates and products in Escherichia coli BS21: DNA (containing 6-O-methylguanine) + [protein] L-cysteine => DNA (without 6-O-methylguanine) + [protein] S-methyl-L-cysteine [Skorvaga 1998]

Protein in Pyrococcus sp. KOD1: KOD1 [Leclere 1998]
Substrates and products in Pyrococcus sp. KOD1: DNA containing 6-O-methylguanine + [protein]-L-cysteine -> DNA lacking 6-O-methylguanine + [protein]-S-methyl-L-cysteine [Leclere 1998]

Protein in Saccharomyces cerevisiae JD52: studied in [Hwang 2009]
Natural substrates and products in Saccharomyces cerevisiae JD52: DNA containing 6-O-methylguanine + [protein]-L-cysteine -> DNA lacking 6-O-methylguanine + [protein]-S-methyl-L-cysteine [Hwang 2009]

References:
[Walter 2001] Walter, R.B.; Sung, H.M.; Intano, G.W.; Walter, C.A. Characterization of O6-methylguanine-DNA-methyltransferase (O6-MGMT) activity in Xiphophorus fishes (2001), Mutat. Res., 493, 11-22.
[Leclere 1998] Leclere, M.M.; Nishioka, M.; Yuasa, T.; Fujiwara, S.; Takagi, M.; Imanaka, T. The O6-methylguanine-DNA methyltransferase from the hyperthermophilic archaeon Pyrococcus sp. KOD1: a thermostable repair enzyme (1998), Mol. Gen. Genet., 258, 69-77.
[Morita 2008] Morita, R.; Nakagawa, N.; Kuramitsu, S.; Masui, R. An O6-methylguanine-DNA methyltransferase-like protein from Thermus thermophilus interacts with a nucleotide excision repair protein (2008), J. Biochem., 144, 267-277.
[Hwang 2009] Hwang, C.S.; Shemorry, A.; Varshavsky, A. Two proteolytic pathways regulate DNA repair by cotargeting the Mgt1 alkylguanine transferase (2009), Proc. Natl. Acad. Sci. USA, 106, 2142-2147.
[Perugino 2012] Perugino, G.; Vettone, A.; Illiano, G.; Valenti, A.; Ferrara, M.C.; Rossi, M.; Ciaramella, M. Activity and regulation of archaeal DNA alkyltransferase: conserved protein involved in repair of DNA alkylation damage (2012), J. Biol. Chem., 287, 4222-4231.
[Skorvaga 1998] Skorvaga, M.; Raven, N.D.; Margison, G.P. Thermostable archaeal O6-alkylguanine-DNA alkyltransferases (1998), Proc. Natl. Acad. Sci. USA, 95, 6711-6715.
[Perugino 2015] Perugino, G.; Miggiano, R.; Serpe, M.; Vettone, A.; Valenti, A.; Lahiri, S.; Rossi, F.; Rossi, M.; Rizzi, M.; Ciaramella, M. Structure-function relationships governing activity and stability of a DNA alkylation damage repair thermostable protein (2015), Nucleic Acids Res., 43, 8801-8816 .